PDGFA (Homo sapiens): relations recorded in Comparative Toxicogenomics Database
Pathway Commons computed the links between genes from records about chemicals. Many just mean that two genes share a chemical or a treatment in the cited papers.

PDGFA catalyses a step that precedes the step catalysed by ABCC4 [PMID 19201774, 22155354, 27659809]; APP [PMID 19201774, 28721267]; CGA [PMID 19201774, 21251947, 25016925]; CYP4A11 [PMID 19201774, 23747687]; EGFR [PMID 16213893, 19201774]; F2 [PMID 19201774, 26385185]; IL1B [PMID 11882577, 12681956, 15180920, 17605605, 19201774, 21878375 and 2 more]; IL4 [PMID 19201774, 19767084, 23688403]; PLA2G4A [PMID 19201774, 20850495]; PTGS2 [PMID 18187276, 19201774, 20850495, 21913898]; TNF [PMID 16784723, 17192516, 18549505, 19201774, 21334316, 32613688].
PDGFA changes the state of AKT1 [PMID 1374684, 1381348, 2466336, 2833705, 7543144, 7624799 and 115 more]; ATF1 [PMID 12164941, 19201774]; ATF3 [PMID 19201774, 30409902]; ATP5PF [PMID 15949477]; BAX [PMID 19201774]; BCL2 [PMID 17136320]; BID [PMID 19464277, 23660334]; CASP3 [PMID 19201774, 19464277, 23660334, 25094029, 26884717]; CASP9 [PMID 19201774, 25094029]; CCL2 [PMID 19201774, 21913898]; CCL3 [PMID 19201774, 21913898]; CCL4 [PMID 19201774, 21913898]; CREB1 [PMID 12164941, 19201774]; CXCL10 [PMID 19201774, 21913898]; CXCL8 [PMID 17709599, 18832182, 19201774, 21533553, 23526216]; CYP19A1 [PMID 19001523, 19201774, 20351196, 30409902]; DDIT3 [PMID 17709599, 19201774]; EP300 [PMID 19201774, 30409902]; ESRRA [PMID 19201774, 20351196]; HIF1A [PMID 19201774, 30409902]; HPGD [PMID 19201774, 25526675]; IL12A [PMID 11369638, 19201774]; IL12B [PMID 11369638, 19201774]; IL13 [PMID 15788148, 19201774]; IL2 [PMID 22429591].
PDGFA changes the state of IL4 [PMID 15788148, 19201774]; IL5 [PMID 15788148, 19201774]; IL6 [PMID 15379866, 19201774, 20388727, 21533553, 21803157]; MMP2 [PMID 11929863, 17561096]; MMP9 [PMID 19201774, 19880272]; NR2F2 [PMID 19001523, 19201774]; NR5A1 [PMID 19001523, 19201774]; PARP1 [PMID 19201774, 19289254, 24100277]; PRNP [PMID 19697239]; PTGDR [PMID 9579725, 19201774, 27636113]; PTGER1 [PMID 19201774, 20335389]; PTGER2 [PMID 19201774, 27636113, 30102254]; PTGER3 [PMID 17242161, 19201774, 30102254]; PTGS2 [PMID 12164941, 19201774]; PTK2 [PMID 12837940, 16124896, 16396944, 17888894, 19201774, 19464277 and 4 more]; SIRT1 [PMID 19201774, 30409902]; STAR [PMID 19001523, 19201774]; TNF [PMID 15379866, 19201774, 20388727, 21803157, 21913898, 25866079]; TP53 [PMID 17136320, 18446786, 19201774, 22886373]; VEGFA [PMID 18832182, 19201774]; WT1 [PMID 19001523, 19201774].
PDGFA controls consumption of ethanol.
PDGFA controls expression of CYP1A1 [PMID 23625689].
PDGFA controls production of prostaglandin E2 [PMID 19201774]; prostaglandin I2 [PMID 19201774]; reactive oxygen species.
PDGFA has its expression controlled by IL10 [PMID 16173061]; IL1B [PMID 23625689]; INS [PMID 28628672]; KLF5; NOG [PMID 27188386]; RARA; RXRA; TGFB1 [PMID 30165855].
PDGFA has its state changed by ADIPOQ [PMID 15866426, 19081562]; AKR1C3 [PMID 15866426, 19010312, 20036328]; BMP15 [PMID 15866426, 22366471]; BMP2 [PMID 15866426, 23313114]; CGA [PMID 15866426, 19501113, 20378682, 22451503]; CGB3 [PMID 8263139, 15866426, 18191855, 19368227, 20130263, 22429990 and 2 more]; CGB5 [PMID 8263139, 15866426, 18191855, 19368227, 20130263, 22429990 and 2 more]; CGB8 [PMID 8263139, 15866426, 18191855, 19368227, 20130263, 22429990 and 2 more]; COMT [PMID 15288375, 15866426]; CYP19A1 [PMID 9435150, 15866426, 16024248, 16030167, 16054388, 16569475 and 4 more]; CYP1A1 [PMID 15866426, 31374317]; CYP2C19 [PMID 9714305, 15866426]; ESR1 [PMID 15866426, 16061840]; ESRRA [PMID 15866426, 20351196]; FGF8 [PMID 15866426]; FGF9 [PMID 15866426, 22798350]; FSHB [PMID 8263139, 15866426, 17028438, 18535249, 19081562, 19501113 and 12 more]; GDF9 [PMID 15866426, 22366471]; HSD17B1 [PMID 15866426, 16054388, 18855374]; HSD17B12 [PMID 15866426, 16166196, 17280614, 17641292]; HSD17B2 [PMID 15866426, 16054388]; HSD17B4 [PMID 15866426, 16054388]; HSD17B7 [PMID 15866426, 16054388]; IGF1 [PMID 15866426, 17656051, 19081562, 21239528, 21315524, 22798350 and 2 more]; IGF2 [PMID 15866426, 24055520].
PDGFA has its state changed by LHB [PMID 8263139, 15866426, 19394185, 23433069]; NAMPT [PMID 15866426, 23315983]; PRL [PMID 2943108, 12650681, 15866426]; SULT1E1 [PMID 15866426]; TGFB1 [PMID 15866426, 18635743]; TNF [PMID 15866426, 16030167].
PDGFA is affected by 17beta-estradiol [PMID 10731640, 15866426, 17404688, 20106945, 30165855]; 2,3,7,8-tetrachlorodibenzodioxine [PMID 12167310, 14708085, 17586704, 19933214, 23625689, 26238291 and 1 more]; 2-palmitoylglycerol [PMID 37199045]; 3-isobutyl-1-methyl-7H-xanthine [PMID 28628672]; 4,4'-sulfonyldiphenol [PMID 28628672]; Arsenic Trioxide [PMID 20458559, 27829220]; CH-223191 [PMID 23625689]; Copper [PMID 20971185, 30911355]; Glyphosate [PMID 31295307]; Licochalcone B [PMID 33647349]; N(alpha)-methyl-L-tryptophan [PMID 31054353]; NS-398 [PMID 19201774]; Selenium [PMID 19244175]; Sodium oleate [PMID 31454063]; T-2 toxin [PMID 34581912]; Vitamin E [PMID 19244175]; aflatoxin B1 [PMID 27153756]; all-trans-retinoic acid [PMID 16224062, 16604517, 23830798]; aluminium oxide [PMID 19464052]; aristolochic acid A [PMID 33212167]; azathioprine [PMID 22623647]; belinostat [PMID 26272509, 27188386]; benzene [PMID 33064461]; benzo[a]pyrene [PMID 22228805, 22610609, 23625689, 27901495]; bis(2-chloroethyl) sulfide.
PDGFA is affected by bisphenol F [PMID 28628672]; bleomycin A5 [PMID 21040473]; bucladesine [PMID 1650039]; cadmium atom [PMID 17125913, 35301059]; cadmium dichloride [PMID 17125913, 26472689]; carbamazepine [PMID 25979313]; celecoxib [PMID 19201774]; chelator [PMID 30911355]; chlorpyrifos [PMID 30978295, 37019170]; cisplatin [PMID 30871063]; cobalt dichloride [PMID 26800359]; copper(II) oxide [PMID 22077320]; copper(II) sulfate [PMID 19549813]; cyanidin [PMID 16921400]; cyclosporin A [PMID 20106945, 21632981, 25562108]; delphinidin [PMID 16921400]; dexamethasone [PMID 28628672]; diazinon [PMID 30978295]; diazoxon [PMID 30978295]; dioxygen [PMID 24403227]; disodium selenite [PMID 24383545]; dorsomorphin [PMID 27188386]; doxorubicin [PMID 29803840]; entinostat [PMID 26272509, 27188386]; estriol [PMID 10731640].
PDGFA is affected by estrone [PMID 10731640]; estrone 3-sulfate [PMID 10731640]; fenhexamid [PMID 25461557]; folic acid [PMID 16361273]; fulvestrant [PMID 17125913]; geldanamycin [PMID 26705709]; gossypol [PMID 19825521]; hexadecanoic acid [PMID 31454063]; hydrogen peroxide [PMID 20044591]; ibuprofen [PMID 19201774]; indometacin [PMID 28628672]; leflunomide [PMID 28988120]; lipopolysaccharide [PMID 32800949]; malvidin [PMID 16921400]; medroxyprogesterone acetate [PMID 15866426]; methotrexate [PMID 21678067]; methylisothiazolinone [PMID 31629900]; methylmercury chloride [PMID 28001369]; myclobutanil [PMID 25461557]; nebivolol [PMID 17467819]; nickel sulfate [PMID 16780908, 22714537]; panobinostat [PMID 26272509, 27188386]; paracetamol [PMID 21420995, 33387578]; paraoxon [PMID 30978295]; parathion [PMID 30978295].
PDGFA is affected by peonidin [PMID 16921400]; perfluorononanoic acid [PMID 32588087]; phenytoin [PMID 14741686]; phorbol 13-acetate 12-myristate [PMID 10352363, 10428506]; potassium chromate [PMID 22714537]; progesterone [PMID 16888808, 17404688]; ramipril [PMID 10352363]; rotenone [PMID 29955902]; sodium arsenate [PMID 12727804]; sodium arsenite [PMID 12727804, 12760830]; sunitinib [PMID 31533062]; tamibarotene [PMID 16224062]; tert-butyl hydroperoxide [PMID 15336504]; trichostatin A [PMID 15901671, 24935251, 26272509, 27188386]; triclosan [PMID 30510588]; valproic acid [PMID 15901671, 24935251, 25979313, 28001369, 29154799]; vorinostat [PMID 27188386]; zoledronic acid [PMID 19825521].
PDGFA is in a complex with KLF5; PDGFB [PMID 14681455, 15207811]; RARA; RXRA.